Phospholipid metabolism in Rippkaea orientalis (strain PCC 8801 / RF-1) (Cyanothece sp. (strain PCC 8801))

Class: Lipid metabolism

Member: Glycerol-3-phosphate acyltransferase, gene plsY (PCC8801_2827), UniProt B7JUX4, EC 2.3.1.275
  an acyl phosphate + sn-glycerol 3-phosphate = a 1-acyl-sn-glycero-3-phosphate + phosphate [RHEA:34075]
  Location: Cell inner membrane; Multi-pass membrane protein
  Function: Catalyzes the transfer of an acyl group from acyl-phosphate (acyl-PO(4)) to glycerol-3-phosphate (G3P) to form lysophosphatidic acid (LPA). This enzyme utilizes acyl-phosphate as fatty acyl donor, but not acyl-CoA or acyl-ACP.
  Evidence for the pathway: by sequence model
